Organism: Homo sapiens
Source: OmniPath, functional category of intercellular communication
Parent category: secreted peptidase

Members (2):
ADAMTSL1, ADAMTSL4

Category: adamts